MAML1-RBP-Jkappa-Notch1 complex
Mus musculus, CORUM

Binding of Notch 1 to MAML1 is enhanced in the presence of RBP-Jkappa. MAML1 stabilizes the association of Notch1 with RBP-Jkappa.

Functions: positive regulation of transcription, DNA-templated; DNA binding; Notch signaling pathway; nucleus
Cell line: COS cells
Purification: imaging techniques; electrophoretic mobility supershift assay; anti tag coimmunoprecipitation
Reference: PMID 11101851

Subunits (3):
- Maml1 (mastermind like transcriptional coactivator 1): Mastermind-like protein 1
- Notch1 (notch 1): Neurogenic locus notch homolog protein 1
- Rbpj (recombination signal binding protein for immunoglobulin kappa J region): Recombining binding protein suppressor of hairless
